Curated chemical-gene interactions, Comparative Toxicogenomics Database
Organism: Cavia porcellus

The compound results in increased activity of protein:
- AHR (PMID 25654323)

Compound: 3,4,5,3',4',5'-hexachlorobiphenyl (MeSH C027309)
